Enzyme: DAPK3
Organism: Homo sapiens
Modification: phosphorylation
Protein name: Death-associated protein kinase 3

Substrates and sites (the sources may list a subunit or partner of the modifying enzyme):
- BECN1: Ser90 [PhosphoSite, REACH, Sparser; PMID 26994142, 33425768]
- CAMKK2: Ser511 [HPRD, KEA, PhosphoSite, phosphoELM; PMID 15209507]
- CDC14A: Ser484 [PhosphoSite]
- CDKN1A: Thr145 [HPRD, KEA, PhosphoSite, RLIMS-P, SIGNOR, Sparser, phosphoELM; PMID 15001356, 11756412, 12431783, 17855660]
- DAPK1: Ser308 [HPRD, KEA, PhosphoSite, phosphoELM; PMID 11579085]
- DAPK3: Thr180 [KEA, PhosphoSite, SIGNOR, phosphoELM; PMID 15611134]; Thr225 [KEA, PhosphoSite, SIGNOR, phosphoELM; PMID 15611134]; Thr265 [KEA, PhosphoSite, RLIMS-P, SIGNOR, phosphoELM; PMID 15611134, 16325270]; Thr299 [KEA, PhosphoSite, SIGNOR, phosphoELM; PMID 15611134]; Thr306 [KEA, PhosphoSite, SIGNOR, phosphoELM; PMID 15611134]; Ser311 [KEA, PhosphoSite, SIGNOR, phosphoELM; PMID 15611134]
- H3C3: Thr12 [KEA, phosphoELM; PMID 12560483]
- KAT5: Thr158 [PhosphoSite]
- LMO7: Ser863 [PhosphoSite]
- MDM2: Ser166 [KEA, PhosphoSite, RLIMS-P, SIGNOR, phosphoELM; PMID 11504915, 15001356]; Ser172 [HPRD, KEA, PhosphoSite, phosphoELM; PMID 11504915, 15001356]; Ser186 [PhosphoSite]; Ser192 [HPRD, PhosphoSite, phosphoELM]
- MYL12B: Thr19 [HPRD, PhosphoSite, REACH, RLIMS-P, SIGNOR, Sparser, dbPTM; PMID 1178183, 12429016, 15096528, 24983477, 26334100, 27643564, 33234690, 11942626, 15946647]; Ser20 [HPRD, PhosphoSite, REACH, RLIMS-P, SIGNOR, Sparser, dbPTM; PMID 1178183, 15096528, 16460276, 22120626, 24983477, 26334100, 27643564, 27735862, 33234690, 11942626, 12429016, 15946647]
- MYL9: Thr19 [HPRD, KEA, PhosphoSite, SIGNOR, Sparser, phosphoELM; PMID 15096528, 2526655, 89323116, 19851336, 24983477]; Ser20 [HPRD, KEA, PhosphoSite, SIGNOR, Sparser, phosphoELM; PMID 10047984, 10356987, 2526655, 89323116, 19851336, 24983477]
- PPP1R14A: Ser12 [KEA, PhosphoSite, REACH, phosphoELM; PMID 11287002, 12804574]; Thr38 [HPRD, KEA, PhosphoSite, REACH, phosphoELM; PMID 11287002, 12030846, 12604330, 15003508, 15184667, 15665049, 12804574]
- RPL13A: Ser77 [KEA, PhosphoSite, SIGNOR, phosphoELM; PMID 18995835]
- STAT3: Ser727 [REACH, RLIMS-P, SIGNOR, Sparser; PMID 16219639]
- STX1A: Ser188 [HPRD, KEA, phosphoELM; PMID 12730201]
- TP53: Ser20 [HPRD, PhosphoSite, SIGNOR, phosphoELM; PMID 17339337]
- TRIP12: Ser312 [PhosphoSite]